Category: proteoglycan
Organism: Homo sapiens
Source: OmniPath, functional category of intercellular communication
Parent category: cell adhesion

Members (1):
- CD44